BEGAIN: pathway-derived functional interactions
Reactome functional interaction network. Organism: Homo sapiens.

- BEGAIN is functionally linked, without direction, to [same complex, shared input] DLG2, DLG3, DLG4, GRIN1, GRIN2A, GRIN2B, GRIN2C, GRIN2D.